Organism: Rattus norvegicus
EC: 3.1.4.39, 3.1.4.4
Specific function: Hydrolyzes lysophospholipids to produce the signaling molecule lysophosphatidic acid (LPA) in extracellular fluids (PubMed:12633853, PubMed:29259743, PubMed:27660691, PubMed:27268273, PubMed:27075612, PubMed:12354767). Major substrate is lysophosphatidylcholine (PubMed:12119361, PubMed:27660691, PubMed:27268273, PubMed:27075612, PubMed:12176993). Also can act on sphingosylphosphorylcholine producing sphingosine-1-phosphate, a modulator of cell motility (PubMed:12119361). Can hydrolyze, in vitro, bis-pNPP, to some extent pNP-TMP, and barely ATP (PubMed:12633853, PubMed:27268273). Involved in several motility-related processes such as angiogenesis and neurite outgrowth. Acts as an angiogenic factor by stimulating migration of smooth muscle cells and microtubule formation. Stimulates migration of melanoma cells, probably via a pertussis toxin-sensitive G protein. May have a role in induction of parturition. Possible involvement in cell proliferation and adipose tissue development. Tumor cell motility-stimulating factor (By similarity). Required for LPA production in activated platelets, cleaves the sn-1 lysophospholipids to generate sn-1 lysophosphatidic acids containing predominantly 18:2 and 20:4 fatty acids (By similarity). Shows a preference for the sn-1 to the sn-2 isomer of 1-O-alkyl-sn-glycero-3-phosphocholine (lyso-PAF) (By similarity).
Domains: Endonuclease_NS (PF01223), Phosphodiest (PF01663), Somatomedin_B (PF01033)

Reactions
1-alkyl-sn-glycero-3-phosphoethanolamine + Water = 1-alkyl-sn-glycerol 3-phosphate + Ethanolamine (experimental data)
1-(1-Alkenyl)-sn-glycero-3-phosphoethanolamine + Water = 1-(1-Alkenyl)-sn-glycero-3-phosphate + Ethanolamine (experimental data; R07388)

Pathways
Ether lipid metabolism (map00565)

Associated metabolites
1,2-Didecanoyl-sn-glycero-3-phosphocholine; 1-O-Hexadecyl-sn-glycero-3-phosphocholine; Lysophosphatidylcholine; sphingosylphosphorylcholine

Gene Ontology
Biological process: negative regulation of cell-matrix adhesion; phosphatidylcholine catabolic process; positive regulation of epithelial cell migration; regulation of angiogenesis; regulation of cell migration; immune response; phospholipid catabolic process; cellular response to cadmium ion; positive regulation of oligodendrocyte differentiation; positive regulation of peptidyl-tyrosine phosphorylation; positive regulation of cell proliferation; phospholipid metabolic process; positive regulation of focal adhesion assembly; sphingolipid catabolic process; cellular response to estradiol stimulus; cell chemotaxis; estrous cycle; positive regulation of lamellipodium morphogenesis; positive regulation of substrate adhesion-dependent cell spreading; response to polycyclic arene
Cellular component: Golgi apparatus; extracellular space; cytoplasm
Molecular function: calcium ion binding; zinc ion binding; alkylglycerophosphoethanolamine phosphodiesterase activity; nucleic acid binding; nucleotide diphosphatase activity; phosphodiesterase I activity; polysaccharide binding; scavenger receptor activity; lysophospholipase activity

References
PMID 15489334, PMID 12176993, PMID 7961762, PMID 16436050, PMID 12354767

Protein: Ectonucleotide pyrophosphatase/phosphodiesterase family member 2 (gene ENPP2, UniProt Q64610, HMDBP12170); also called E-NPP 2, Autotaxin, Extracellular lysophospholipase D, LysoPLD